CIITA (class II, major histocompatibility complex, transactivator)
Signalling relations curated in SPIKE. Organism: Homo sapiens.

- Interacts with: ZXDC (Y2H) [PMID 16600381]